MNXR170799: PqqA peptide cyclase

Reaction: [PQQ precursor protein] (MNXM1090966) + S-adenosyl-L-methionine (MNXM1363767) = E-Y cross-linked-[PQQ precursor protein] (MNXM1090967) + 5'-deoxyadenosine (MNXM1103313) + L-methionine (MNXM738804)
Not balanced or not checked.
Compounds:
- [PQQ precursor protein] (MNXM1090966; rheaG:14800)
- S-adenosyl-L-methionine (MNXM1363767; chebi:59789), C15H23N6O5S, charge 1, SMILES C[S+](CC[C@H]([NH3+])C(=O)[O-])C[C@H]1O[C@@H](N2C=NC3=C2N=CN=C3N)[C@H](O)[C@@H]1O
- E-Y cross-linked-[PQQ precursor protein] (MNXM1090967; rheaG:14801)
- 5'-deoxyadenosine (MNXM1103313; chebi:17319), C10H13N5O3, charge 0, SMILES C[C@H]1O[C@@H](N2C=NC3=C2N=CN=C3N)[C@H](O)[C@@H]1O
- L-methionine (MNXM738804; chebi:57844), C5H11NO2S, charge 0, SMILES CSCC[C@H]([NH3+])C(=O)[O-]
EC numbers: 1.21.98.4 (PqqA peptide cyclase)

The same reaction in each source database:
- Rhea 56836: [PQQ precursor protein] + S-adenosyl-L-methionine = E-Y cross-linked-[PQQ precursor protein] + 5'-deoxyadenosine + L-methionine + H(+)
